Curated chemical-gene interactions, Comparative Toxicogenomics Database
Organism: Homo sapiens

The compound results in increased expression of mRNA:
- ACLY, AQP1, AQP3, CD44, CDH1, COL1A1, MT-CO1, GRN, HSPB1, KRT5, NOS3, PLOD3, TPT1, TXN (PMID 20706672)
- PRH2, TFF1 (PMID 25786527)

The compound results in decreased expression of mRNA:
- AR, CYGB, ESR2, FBN1, FBN2, HAS1, IGF1, IL1A, KL, MC1R, PGR, PPARG, PTGER1, RXRA, SRD5A2, TYRP1 (PMID 20706672)

The compound results in decreased expression of protein:
- CDC42, HIF1A (PMID 22279137)

The compound binds to protein:
- ESR1, ESR2 (PMID 25786527)

Interactions in context:
- the compound inhibits the reaction [Oxygen deficiency results in increased expression of ADM mRNA] (PMID 22279137)
- [the compound results in decreased expression of CDC42 protein] which results in increased expression of VHL protein (PMID 22279137)
- [[the compound results in decreased expression of CDC42 protein] which results in increased expression of VHL protein] which results in increased degradation of HIF1A protein (PMID 22279137)
- [the compound co-treated with allyl sulfide] inhibits the reaction [4-biphenylamine results in increased expression of CYP2E1 protein] (PMID 33847444)
- the compound inhibits the reaction [4-biphenylamine results in increased expression of CYP2E1 protein] (PMID 33847444)
- the compound inhibits the reaction [Estradiol binds to ESR1 protein] (PMID 25786527)
- the compound inhibits the reaction [Estradiol binds to ESR2 protein] (PMID 25786527)
- the compound inhibits the reaction [4-biphenylamine results in increased expression of H2AX protein] (PMID 33847444)
- [the compound co-treated with Oxygen deficiency] promotes the reaction [VHL protein results in increased degradation of HIF1A protein] (PMID 22279137)
- [the compound co-treated with Oxygen deficiency] results in decreased stability of HIF1A protein (PMID 22279137)
- the compound inhibits the reaction [Oxygen deficiency results in increased expression of HIF1A protein] (PMID 22279137)
- [the compound inhibits the reaction [Oxygen deficiency results in increased expression of HIF1A protein]] which results in decreased expression of VEGFA (PMID 22279137)
- the compound inhibits the reaction [Ethanol results in increased phosphorylation of MAPK1 protein] (PMID 18295389)
- the compound inhibits the reaction [Ethanol results in increased phosphorylation of MAPK3 protein] (PMID 18295389)
- the compound inhibits the reaction [4-biphenylamine results in decreased expression of OGG1 protein] (PMID 33847444)
- the compound inhibits the reaction [4-biphenylamine results in decreased expression of RAD51 protein] (PMID 33847444)
- the compound inhibits the reaction [Hydrogen Peroxide results in decreased expression of RAD51 protein] (PMID 33847444)
- the compound inhibits the reaction [Oxygen deficiency results in increased expression of SLC2A1 mRNA] (PMID 22279137)
- the compound inhibits the reaction [Ethanol results in increased activity of TGM2 protein] (PMID 18295389)
- the compound inhibits the reaction [Ethanol results in increased expression of TGM2 mRNA] (PMID 18295389)
- the compound inhibits the reaction [Oxygen deficiency results in increased expression of VEGFA mRNA] (PMID 22279137)
- the compound inhibits the reaction [Oxygen deficiency results in increased expression of VEGFA protein] (PMID 22279137)
- the compound inhibits the reaction [Oxygen deficiency results in decreased expression of VHL protein] (PMID 22279137)
- the compound inhibits the reaction [4-biphenylamine results in decreased expression of XRCC5 protein] (PMID 33847444)
- the compound inhibits the reaction [4-biphenylamine results in decreased expression of XRCC6 protein] (PMID 33847444)

Effects on cell and tissue processes:
- the compound analog results in decreased cell population proliferation, in Hep G2 Cells (PMID 25617483)
- [the compound co-treated with allyl sulfide] inhibits the reaction [4-biphenylamine results in decreased cellular metabolic process], in Hep G2 Cells (PMID 33847444)
- the compound inhibits the reaction [4-biphenylamine metabolite results in decreased cellular metabolic process], in Hep G2 Cells (PMID 33847444)
- the compound inhibits the reaction [4-biphenylamine metabolite results in decreased cellular metabolic process], in Liver, Cell Line (PMID 33847444)
- the compound inhibits the reaction [4-biphenylamine results in decreased cellular metabolic process], in Hep G2 Cells (PMID 33847444)
- the compound inhibits the reaction [Hydrogen Peroxide results in decreased cellular metabolic process], in Hep G2 Cells (PMID 33847444)
- the compound inhibits the reaction [4-biphenylamine metabolite results in increased cellular response to DNA damage stimulus], in Hep G2 Cells (PMID 33847444)
- the compound inhibits the reaction [4-biphenylamine metabolite results in increased cellular response to DNA damage stimulus], in Liver, Cell Line (PMID 33847444)
- the compound inhibits the reaction [4-biphenylamine results in increased cellular response to DNA damage stimulus], in Hep G2 Cells (PMID 33847444)
- the compound inhibits the reaction [4-biphenylamine results in decreased homologous recombination], in Hep G2 Cells (PMID 33847444)
- the compound inhibits the reaction [Hydrogen Peroxide results in decreased homologous recombination], in Hep G2 Cells (PMID 33847444)
- the compound affects negative regulation of cell migration involved in sprouting angiogenesis, in Endothelial Cells, Cell Line (PMID 22279137)
- [barberry root co-treated with the compound] results in increased negative regulation of cell population proliferation, in HEK293 Cells (PMID 39861090)
- the compound results in increased negative regulation of cell population proliferation, in HEK293 Cells (PMID 39861090)
- the compound affects negative regulation of cellular response to hypoxia, in Endothelial Cells, Cell Line (PMID 22279137)
- the compound affects negative regulation of endothelial cell migration, in Endothelial Cells, Cell Line (PMID 22279137)
- the compound affects negative regulation of hypoxia-inducible factor-1alpha signaling pathway, in Endothelial Cells, Cell Line (PMID 22279137)
- the compound inhibits the reaction [[4-biphenylamine affects reactive oxygen species metabolic process] which results in increased abundance of Reactive Oxygen Species], in Hep G2 Cells (PMID 33847444)
- the compound inhibits the reaction [[Hydrogen Peroxide affects reactive oxygen species metabolic process] which results in increased abundance of Reactive Oxygen Species], in Hep G2 Cells (PMID 33847444)

Compound: Propolis (MeSH D011429)
